Possible Homo sapiens genes, matched automatically to the figure's text: TOP3B, IWS1, RHOBTB3, POLE4, PLD1, PID1, NCOA6, CDS2, RASAL2, GPN3, PI4KB, EEF1A1, EPHA2, MRAS, POLR2C, SP1, TUBA4A, ENO2, GJA1, TFDP1, B2M, PUM2, TSG101, PIK3CA, CDKN1B, CNOT8, MEN1, AKT2, KAT6A, COPS7B, CST3, AK2, NME7, MPI, PKD2, CEP290, IFT122, WDR19

Caption: Analysis of protein−protein interaction network of the differentially expressed proteins. Functional interactions of the 165 DEPs were annotated by STRING database and visualized by Cytoscape software. (A) The total PPI network of the 165 DEPS. (B–E) were the simplified core PPI networks.
Paper: GDF11 Regulates PC12 Neural Stem Cells via ALK5-Dependent PI3K-Akt Signaling Pathway. Zongkui Wang, et al. Int J Mol Sci. 2022 Oct;23(20):12279. PMC9602726, F5
Pathway figure: GDF11 Regulates PC12 Neural Stem Cells via ALK5-Dependent PI3K-Akt Signaling Pathway
